EC 1.13.11.37: hydroxyquinol 1,2-dioxygenase (BRENDA)
Reaction: Hydroxyquinol + O2 = maleylacetate
Class: Oxidoreductases > Acting on single donors with incorporation of molecular oxygen (oxygenases) > With incorporation of two atoms of oxygen
Synonyms: 1,2-HQD, Ar 1,2-HQD, cphA-1, cphA-2, cphA-I, HQD, hydroxyquinol 1,2-dioxygenase, hydroxyquinol-1,2-dioxygenase, hydroxyquinon dioxygenase, More, NpcC, oxygenase, hydroxyquinol 1,2-di-, oxygenase, hydroxyquinol di-, PdcC, PnpC, PnpG
BRENDA pathways: aerobic toluene degradation; phenol degradation; resorcinol degradation
KEGG pathways: Benzoate degradation; Chlorocyclohexane and chlorobenzene degradation; Microbial metabolism in diverse environments
MetaCyc pathways: 2,4,5-trichlorophenoxyacetate degradation; 2,4,6-trichlorophenol degradation; 4-aminophenol degradation; 4-nitrophenol degradation II; catechol degradation to 2-hydroxypentadienoate I; catechol degradation to 2-hydroxypentadienoate II; catechol degradation to beta-ketoadipate; gamma-resorcylate degradation I; gamma-resorcylate degradation II; resorcinol degradation

Protein:
- Arcopilus cupreus, Bipolaris oryzae, Pimelobacter simplex, Pimelobacter simplex 3E, Rhodococcus opacus, Rhodococcus opacus SAO101, Pseudomonas sp., Pseudomonas sp. PDS-7, Rhodococcus oxybenzonivorans [Boominathan 1989, Benvenuti 1999, Kitagawa 2004, Dong 2008, Wei 2010, Baek 2022]
- AC1100, grown with 2,4,6-trichlorophenol; Burkholderia cepacia [Daubaras 1996]
- Bres. BB3-1, grown with cellulose; Poria ambigua [Buswell 1982]
- Fr., grown with cellulose; Vitreoporus dichrous [Buswell 1982]
- Jacq. ex Fr., Karst. A-360, grown with cellulose; Trametes cinnabarina [Buswell 1982]
- L. ex Fr., 69346, grown with cellobiose; Daedalea quercina [Buswell 1982]
- Pers. ex Fr., Fr. Karst. A-576, grown with cellobiose; Lenzites trabea [Buswell 1982]
- Sw. ex Fr., Karst. B.H., grown with cellobiose; Fomes pinicola [Buswell 1982]
- f. sp. vasinfectum; Fusarium oxysporum [Boominathan 1989]
- grown in presence of L-tyrosine; Cutaneotrichosporon cutaneum [Sparnins 1979]
- grown in presence of vanillic acid; Sporotrichum pulverulentum [Buswell 1979]
- grown with 2,4,6-trichlorophenol; Azotobacter sp., Azotobacter sp. GP1 / DSM 6428 / ATCC 49806 [Latus 1995, Zaborina 1999]
- grown with hydrobenzoate; Cutaneotrichosporon cutaneum [Sze 1984]
- isolated from methyl parathion-polluted activated sludge, gene pdcC encoded in gene cluster pdcEDGFCBA; Pseudomonas sp., Pseudomonas sp. 1-7 [Zhang 2012]
- strain 303 VKM AC-1284D, grown with 2,4,6-trichlorophenol; Streptomyces rochei, Streptomyces rochei DSM 40242 [Zaborina 1995, Zaborina 1999]
- type strain; Pseudarthrobacter chlorophenolicus, Pseudarthrobacter chlorophenolicus A6 / DSM 12829 [Unell 2008]
- chqB (Q5PXQ6) (3E); Pimelobacter simplex, Pimelobacter simplex 3E [Ferraroni 2005]
- cphA-I (Q3BEM2); Pseudarthrobacter chlorophenolicus, Pseudarthrobacter chlorophenolicus A6 / DSM 12829 [Kwon 2014]
- cphA-I (Q3BEM2), cphA-II (Q3BEN0); Pseudarthrobacter chlorophenolicus A6 [Nordin 2005]
- pnpC (C6FI44); Pseudomonas putida [Huang 2018]
- Q9S1B4 (BA-5-17, grown in benzamide medium); Arthrobacter sp. [Murakami 1999]

Natural substrates and products:
- benzene-1,2,4-triol + O2 -> 3-hydroxy-cis,cis-muconate; Pimelobacter simplex, Pimelobacter simplex 3E [Ferraroni 2005]
- benzene-1,2,4-triol + O2 -> 3-hydroxy-cis-cis-muconate; Cutaneotrichosporon cutaneum, Burkholderia cepacia, Burkholderia cepacia AC1100, Trametes cinnabarina, Fomes pinicola, Lenzites trabea, Poria ambigua, Daedalea quercina, Vitreoporus dichrous, Fusarium oxysporum, Arcopilus cupreus, Bipolaris oryzae, Sporotrichum pulverulentum, Streptomyces rochei, Streptomyces rochei DSM 40242, Azotobacter sp., Azotobacter sp. GP1 / DSM 6428 / ATCC 49806, Arthrobacter sp. [Sparnins 1979, Daubaras 1996, Buswell 1982, Boominathan 1989, Sze 1984, Buswell 1979, Zaborina 1995, Latus 1995, Murakami 1999]
- benzene-1,2,4-triol + O2 -> maleylacetate; Pseudomonas sp., Pseudomonas sp. 1-7 [Zhang 2012]
- hydroxyquinol + O2 -> maleylacetate; Pseudarthrobacter chlorophenolicus, Pseudarthrobacter chlorophenolicus A6 / DSM 12829 [Kwon 2014]

Substrates and products:
- CphA-1 exhibits no activity with 4-chlorocatechol, hydroquinone, or resorcinol; Pseudarthrobacter chlorophenolicus A6 [Nordin 2005]
- CphA-2 exhibits no activity with 4-chlorocatechol, hydroquinone, or resorcinol; Pseudarthrobacter chlorophenolicus A6 [Nordin 2005]
- PnpG is not active against protocatechuate and gentisate; Pseudomonas sp. [Wei 2010]
- Pseudomonas sp. PDS-7 is capable of utilizing p-nitrophenol as the sole carbon, nitogen and energy source, concentration up to 80 mg/l; Pseudomonas sp., Pseudomonas sp. PDS-7 [Dong 2008]
- decomposition of aromatic hydrocarbon intermediates by recombinant hydroxyquinol 1,2-dioxygenase. Substrate specificity of Ar 1,2-HQD indicates that the catalytic function of this enzyme is similar to that of the type-II catechol 1,2-dioxygenase (1,2-CTD); Pseudarthrobacter chlorophenolicus, Pseudarthrobacter chlorophenolicus A6 / DSM 12829 [Kwon 2014]
- when the cells are grown on a mixture of 4-chlorophenol, 4-nitrophenol and phenol, 4-chlorophenol degradation apparently is delayed until 4-nitrophenol is almost completely depleted. Phenol is degraded more slowly than the other compounds and not until 4-nitrophenol and 4-chlorophenol are depleted, despite this being the least toxic compound of the three; Pseudarthrobacter chlorophenolicus, Pseudarthrobacter chlorophenolicus A6 / DSM 12829 [Unell 2008]
- 3-methylcatechol + O2 -> ?; Pseudarthrobacter chlorophenolicus, Pseudarthrobacter chlorophenolicus A6 / DSM 12829 [Kwon 2014]
- 4-chlorocatechol + O2 -> ?; Pseudarthrobacter chlorophenolicus, Pseudarthrobacter chlorophenolicus A6 / DSM 12829 [Kwon 2014]
- 6-chlorohydroxyquinol + O2 -> 2-chloromaleylacetate; Streptomyces rochei, Streptomyces rochei DSM 40242 [Zaborina 1995]
- 6-chlorohydroxyquinol + O2 -> 2-chloromaleylacetate (33.5% relative activity of that measured with hydroxyquinol); Azotobacter sp., Azotobacter sp. GP1 / DSM 6428 / ATCC 49806 [Latus 1995]
- benzene-1,2,4-triol + O2 -> 3-hydroxy-cis,cis-muconate; Rhodococcus opacus, Rhodococcus opacus SAO101 [Kitagawa 2004]
- benzene-1,2,4-triol + O2 -> maleylacetate; Cutaneotrichosporon cutaneum, Burkholderia cepacia, Burkholderia cepacia AC1100, Sporotrichum pulverulentum, Streptomyces rochei, Streptomyces rochei DSM 40242 [Sparnins 1979, Daubaras 1996, Sze 1984, Buswell 1979, Zaborina 1995]
- benzene-1,2,4-triol + O2 -> maleylacetate (6.8-fold activity of that for catechol); Arthrobacter sp. [Murakami 1999]
- benzene-1,2,4-triol + O2 -> maleylacetate (product: maleylacetate, i.e. cis-hexenedioate, is the isomer of 3-hydroxy-cis-cis-muconate); Trametes cinnabarina, Fomes pinicola, Lenzites trabea, Poria ambigua, Daedalea quercina, Vitreoporus dichrous, Fusarium oxysporum, Arcopilus cupreus, Bipolaris oryzae, Azotobacter sp., Azotobacter sp. GP1 / DSM 6428 / ATCC 49806 [Buswell 1982, Boominathan 1989, Latus 1995]
- catechol + O2 -> 2-hydroxymuconic 6-semialdehyde (extradiol ring cleavage); Arthrobacter sp. [Murakami 1999]
- catechol + O2 -> ?; Pseudomonas sp., Pseudomonas sp. PDS-7, Pseudarthrobacter chlorophenolicus, Pseudarthrobacter chlorophenolicus A6 / DSM 12829 [Dong 2008, Kwon 2014]
- catechol + O2 -> cis,cis-muconate; Pseudarthrobacter chlorophenolicus, Pseudarthrobacter chlorophenolicus A6 / DSM 12829 [Kwon 2014]
- catechol + O2 -> cis,cis-muconic acid; Pseudomonas sp. [Wei 2010]
- catechol + O2 -> cis,cis-muconic acid (intradiol ring cleavage); Arthrobacter sp. [Murakami 1999]
- hydroxyquinol + O2 -> ?; Pseudomonas sp., Pseudomonas sp. PDS-7 [Dong 2008]
- hydroxyquinol + O2 -> maleylacetate (intradiol ringcleavage); Pseudomonas sp. [Wei 2010]

Metals and ions:
- Fe3+ (catalytically essential); Pimelobacter simplex [Benvenuti 1999]
- Fe3+ (required for activity); Pimelobacter simplex [Ferraroni 2005]
- Iron; Cutaneotrichosporon cutaneum [Sze 1984]
- Iron (0.18 mol per mol enzyme); Azotobacter sp. [Latus 1995]
- Iron (1 mol of iron per mol enzyme); Streptomyces rochei, Azotobacter sp. [Zaborina 1995, Zaborina 1999]

Activators (+):
- Fe(NH4)2(SO4)2 (0.00001-0.000001 mM); Azotobacter sp. [Latus 1995]
- Fe(NH4)2(SO4)2 (no activation by Fe2+ ions); Azotobacter sp. [Zaborina 1999]

Inhibitors (-):
- 2,4-Dichlorophenol (competitive inhibition); Streptomyces rochei [Zaborina 1999]
- 2,4-Dichlorophenol (mixed inhibition); Azotobacter sp. [Zaborina 1999]
- 2,6-dichlorohydroquinone (competitive inhibition); Streptomyces rochei [Zaborina 1999]
- 2,6-dichlorohydroquinone (competitive nhibition); Azotobacter sp. [Zaborina 1999]
- 3,4,6-trichlorocatechol (mixed inhibition); Azotobacter sp., Streptomyces rochei [Zaborina 1999]
- 3,5-dichlorocatechol (competitive inhibition); Azotobacter sp. [Zaborina 1999]
- 3,5-dichlorocatechol (mixed inhibition); Streptomyces rochei [Zaborina 1999]
- 3-chlorocatechol (competitive inhibition); Azotobacter sp. [Zaborina 1999]
- 3-chlorocatechol (mixd inhibition); Streptomyces rochei [Zaborina 1999]
- 3-methyl-5-chlorocatechol (competitive inhibition); Azotobacter sp. [Zaborina 1999]
- 3-methyl-5-chlorocatechol (mixed inhibition); Streptomyces rochei [Zaborina 1999]
- 4,5-dichlorocatechol (competitive inhibition); Azotobacter sp. [Zaborina 1999]
- 4,5-dichlorocatechol (parially mixed competitive inhibition); Streptomyces rochei [Zaborina 1999]
- 4-Chlorocatechol (competitive inhibition); Azotobacter sp., Streptomyces rochei [Zaborina 1999]
- AgNO3; Arthrobacter sp. [Murakami 1999]
- catechol; Pimelobacter simplex [Ferraroni 2005]
- catechol (mixed inhibition); Azotobacter sp. [Zaborina 1999]
- EDTA (slight inhibition); Azotobacter sp. [Zaborina 1999]
- HgCl2; Arthrobacter sp. [Murakami 1999]
- monochlorohydroquinone (competitive inhibition); Azotobacter sp., Streptomyces rochei [Zaborina 1999]
- pyrogallol (mixed inhibition); Azotobacter sp. [Zaborina 1999]
- tetrachlorocatechol (mixed inhibition); Azotobacter sp., Streptomyces rochei [Zaborina 1999]
- tetrachlorohydroquinone (competitive inhibition); Azotobacter sp., Streptomyces rochei [Zaborina 1999]
- Tiron; Azotobacter sp. [Latus 1995, Zaborina 1999]

Ki:
- 0.00069 mM for pyrogallol; Azotobacter sp. [Zaborina 1999]
- 0.00083 mM for monochlorohydroquinone; Streptomyces rochei [Zaborina 1999]
- 0.00107 mM for monochlorohydroquinone; Azotobacter sp. [Zaborina 1999]
- 0.00128 mM for tetrachlorocatechol; Streptomyces rochei [Zaborina 1999]
- 0.00226 mM for tetrachlorohydroquinone; Streptomyces rochei [Zaborina 1999]
- 0.00349 mM for tetrachlorocatechol; Azotobacter sp. [Zaborina 1999]
- 0.00536 mM for 3,4,6-trichlorocatechol; Streptomyces rochei [Zaborina 1999]
- 0.00585 mM for 4,5-dichlorocatechol; Streptomyces rochei [Zaborina 1999]
- 0.00589 mM for 2,6-dichlorohydroquinone; Streptomyces rochei [Zaborina 1999]
- 0.00698 mM for 3-chlorocatechol; Azotobacter sp. [Zaborina 1999]
- 0.0073 mM for 4-Chlorocatechol; Azotobacter sp. [Zaborina 1999]
- 0.0088 mM for 3,5-dichlorocatechol; Azotobacter sp. [Zaborina 1999]
- 0.00956 mM for catechol; Azotobacter sp. [Zaborina 1999]
- 0.0103 mM for 4,5-dichlorocatechol; Azotobacter sp. [Zaborina 1999]
- 0.01094 mM for 2,6-dichlorohydroquinone; Azotobacter sp. [Zaborina 1999]
- 0.0112 mM for 3,4,6-trichlorocatechol; Azotobacter sp. [Zaborina 1999]
- 0.01248 mM for tetrachlorohydroquinone; Azotobacter sp. [Zaborina 1999]
- 0.01274 mM for 2,4-Dichlorophenol; Azotobacter sp. [Zaborina 1999]
- 0.0169 mM for 3,5-dichlorocatechol; Streptomyces rochei [Zaborina 1999]
- 0.01719 mM for 2,4-Dichlorophenol; Streptomyces rochei [Zaborina 1999]
- 0.02732 mM for 3-methyl-5-chlorocatechol; Azotobacter sp. [Zaborina 1999]
- 0.03077 mM for 3-chlorocatechol; Streptomyces rochei [Zaborina 1999]
- 0.0373 mM for 3-methyl-5-chlorocatechol; Streptomyces rochei [Zaborina 1999]
- 0.0526 mM for 4-Chlorocatechol; Streptomyces rochei [Zaborina 1999]
- 10 mM for catechol (approximate value); Pimelobacter simplex [Ferraroni 2005]

KM:
- 0.000035 mM for Hydroxyquinol; Sporotrichum pulverulentum [Buswell 1979]
- 0.0012 mM for Benzene-1,2,4-triol; Pimelobacter simplex [Ferraroni 2005]
- 0.0057 mM for Hydroxyquinol; Cutaneotrichosporon cutaneum [Sze 1984]
- 0.007 mM for Hydroxyquinol; Burkholderia cepacia [Daubaras 1996]
- 0.02 mM for Hydroxyquinol; Streptomyces rochei [Zaborina 1995]
- 0.06 mM for 6-chlorohydroxyquinol; Streptomyces rochei [Zaborina 1995]

kcat:
- 11.4 s-1 for Hydroxyquinol; Streptomyces rochei [Zaborina 1995]
- 29 s-1 for Benzene-1,2,4-triol; Pimelobacter simplex [Ferraroni 2005]
- 6.35 s-1 for Hydroxyquinol; Burkholderia cepacia [Daubaras 1996]
- 72.3 s-1 for 6-chlorohydroxyquinol; Streptomyces rochei [Zaborina 1995]

Specific activity:
- Cph-2 remove hydroxyquinol: CphA-2 = 3.0 microM/min/mg. CphA-2 show some activity with catechol: CphA-2 = 0.15 microM/min/mg.; Pseudarthrobacter chlorophenolicus A6 [Nordin 2005]
- CphA-1 remove hydroxyquinol: CphA-1 = 16 microM/min/mg. CphA-1 show some activity with catechol: CphA-1 = 0.67 microM/min/mg.; Pseudarthrobacter chlorophenolicus A6 [Nordin 2005]
- cell extracts from 4-chlorophenol-grown cells deplete hydoxyquinol from the medium with an activity of 96 microM/min/mg protein. No depletion of hydroxyquinol is measured in extracts of Succinate-grown cells.; Pseudarthrobacter chlorophenolicus A6 [Nordin 2005]
- 0.226 µmol/min/mg; Cutaneotrichosporon cutaneum [Sparnins 1979]
- 0.37 µmol/min/mg (substrate hydroxyquinol); Pseudomonas sp. [Dong 2008]
- 0.45 µmol/min/mg (substrate catechol); Pseudomonas sp. [Dong 2008]
- 140 µmol/min/mg; Cutaneotrichosporon cutaneum [Sze 1984]
- 15.3 µmol/min/mg (recombinant enzyme, crude enzyme extract, substrate hydroxyquinol, pH 7.5, 25°C); Pseudarthrobacter chlorophenolicus [Kwon 2014]
- 27 µmol/min/mg; Streptomyces rochei [Zaborina 1995]
- 284.6 µmol/min/mg (51.7fold purified enzyme, with 4-chlorocatechol as substrate, at pH 7.5 and 25°C); Pseudarthrobacter chlorophenolicus [Kwon 2014]
- 284.6 µmol/min/mg (purified recombinant enzyme, substrate 4-chlorocatechol, pH 7.5, 25°C); Pseudarthrobacter chlorophenolicus [Kwon 2014]
- 391 µmol/min/mg (62.5fold purified enzyme, with catechol as substrate, at pH 7.5 and 25°C); Pseudarthrobacter chlorophenolicus [Kwon 2014]
- 391 µmol/min/mg (purified recombinant enzyme, substrate catechol , pH 7.5, 25°C); Pseudarthrobacter chlorophenolicus [Kwon 2014]
- 479.5 µmol/min/mg (purified recombinant enzyme, substrate 3-methylcatechol, pH 7.5, 25°C); Pseudarthrobacter chlorophenolicus [Kwon 2014]
- 479.6 µmol/min/mg (65.2fold purified enzyme, with 3-methylcatechol as substrate, at pH 7.5 and 25°C); Pseudarthrobacter chlorophenolicus [Kwon 2014]
- 5.5 µmol/min/mg (recombinant enzyme, crude enzyme extract, substrate 4-chlorocatechol, pH 7.5, 25°C); Pseudarthrobacter chlorophenolicus [Kwon 2014]
- 7.06 µmol/min/mg (reactivated with 0.01 mM Fe2+); Azotobacter sp. [Latus 1995]
- 795.6 µmol/min/mg (52fold purified enzyme, with hydroxyquinol as substrate, at pH 7.5 and 25°C); Pseudarthrobacter chlorophenolicus [Kwon 2014]
- 795.6 µmol/min/mg (purified recombinant enzyme, substrate hydroxyquinol, pH 7.5, 25°C); Pseudarthrobacter chlorophenolicus [Kwon 2014]

Function:
- three-dimensional enzyme structure homology modeling using structure PDB ID 1TMXA as template, overview; Pseudarthrobacter chlorophenolicus [Kwon 2014]
- metabolism (the enzyme is involved in degradation of 4-nitrophenol, the catabolism proceeds via two different intermediates, hydroquinone and 4-nitrocatechol, resulting in formation of maleylacetate. Hydroxyquinol 1,2-dioxygenase catalyzes the formation of maleylacetate from hydroxyquinol inthe route via 4-nitrocatechol, overview); Pseudomonas sp. [Zhang 2012]
- physiological function (decomposition of aromatic hydrocarbon intermediates by recombinant hydroxyquinol 1,2-dioxygenase. Substrate hydroxyquinol is an intermediate found in the central pathway of biodegradation of various aromatic compounds by yeast, fungi, and bacteria); Pseudarthrobacter chlorophenolicus [Kwon 2014]
- physiological function (presence of a benzophenone-3 catabolic gene cluster including cytochrome P450, flavin-dependent oxidoreductase, hydroxyquinol 1,2-dioxygenase, maleylacetate reductase, and alpha/beta hydrolase genes. The strain degrades benzophenone-3 using a catabolic pathway that progresses via the intermediates benzophenone-1, 2,4,5-trihydroxy-benzophenone, 3-hydroxy-4-benzoyl-2,4-hexadienedioic acid, 4-benzoyl-3-oxoadipic acid, 3-oxoadipic acid, and benzoic acid); Rhodococcus oxybenzonivorans [Baek 2022]

Localisation:
- soluble; Pseudomonas sp. [Wei 2010]

Source tissue:
- mycelium; Trametes cinnabarina, Fomes pinicola, Lenzites trabea, Poria ambigua, Daedalea quercina, Vitreoporus dichrous, Fusarium oxysporum, Arcopilus cupreus, Bipolaris oryzae, Sporotrichum pulverulentum [Buswell 1982, Boominathan 1989, Buswell 1979]

Variants:
- Arthrobacter chlorophenolicus A6 is transformed with plasmid pKGT452Cbeta, which contain an Arthrobacter-derived, randomly inserting transposon conferring chloramphenicol resistance. The transposon mutagenese to disrupt the cphA-1 gene generates mutant strain Arthrobacter chlorophenolicus T99. The T99 mutant is not able to grow on 4-chlorophenol as a sole carbon source and shows a hydroxyquinol accumulation.; Pseudarthrobacter chlorophenolicus A6 [Nordin 2005]

Subunits:
- ? * 36000, SDS-PAGE; Arthrobacter sp. [Murakami 1999]
- enzyme Ar 1,2-HQD is an intradiol dioxygenase and it is related closely to 1,2-CTD. Its structure consisted of 5 alpha-helices in the N-terminal domain and 13 beta-sheets in the C-terminal domain. Three-dimensional enzyme structure homology modeling using structure PDB ID 1TMXA as template, overview; Pseudarthrobacter chlorophenolicus [Kwon 2014]
- x * 33200, deduced from nucleotide sequence; Rhodococcus opacus [Kitagawa 2004]
- x * 35000-37000, SDS-PAGE; Pseudarthrobacter chlorophenolicus [Kwon 2014]
- x * 35000-37000, recombinant His-tagged enzyme, SDS-PAGE, x * 33000-33500, about, His-tagged enzyme, sequence calculation; Pseudarthrobacter chlorophenolicus [Kwon 2014]
- dimer (2 * 34250, SDS-PAGE); Azotobacter sp. [Latus 1995]
- dimer (2 * 36000, SDS-PAGE); Burkholderia cepacia [Daubaras 1996]
- heterodimer (alpha 1 * 39600 + beta 1 * 38200, SDS-PAGE); Cutaneotrichosporon cutaneum [Sze 1984]
- homodimer (2 * 31000, SDS-PAGE); Streptomyces rochei [Zaborina 1995]
- homodimer (two identical subunits in a alpha2-type quaternary strucure); Pimelobacter simplex [Benvenuti 1999]

Molecular weight:
- 31000 Da (2 * 31000, SDS-PAGE); Streptomyces rochei [Zaborina 1995]
- 33200 Da (x * 33200, deduced from nucleotide sequence); Rhodococcus opacus [Kitagawa 2004]
- 34250 Da (2 * 34250, SDS-PAGE); Azotobacter sp. [Latus 1995]
- 34800 Da (estimated from SDS-PAGE); Pseudomonas sp. [Wei 2010]
- 36000 Da (2 * 36000, SDS-PAGE); Burkholderia cepacia [Daubaras 1996]
- 36000 Da (? * 36000, SDS-PAGE); Arthrobacter sp. [Murakami 1999]
- 38200 Da (alpha 1 * 39600 + beta 1 * 38200, SDS-PAGE); Cutaneotrichosporon cutaneum [Sze 1984]
- 39600 Da (alpha 1 * 39600 + beta 1 * 38200, SDS-PAGE); Cutaneotrichosporon cutaneum [Sze 1984]
- 40000 Da (recombinant CphA-1); Pseudarthrobacter chlorophenolicus A6 [Nordin 2005]
- 42000 Da (recombinant CphA-2); Pseudarthrobacter chlorophenolicus A6 [Nordin 2005]
- 58000 Da (gel filtration); Azotobacter sp. [Latus 1995]
- 61000 Da (gel filtration); Streptomyces rochei [Zaborina 1995]
- 65000 Da; Pimelobacter simplex [Benvenuti 1999]
- 68000 Da (gel filtration); Burkholderia cepacia [Daubaras 1996]
- 79000 Da (gel filtration); Arthrobacter sp. [Murakami 1999]
- 93000 Da (gel filtration); Cutaneotrichosporon cutaneum [Sze 1984]

pH optimum:
- 6 (enzyme assay); Cutaneotrichosporon cutaneum [Sze 1984]
- 6.4; Burkholderia cepacia [Daubaras 1996]
- 6.4 (in succinate buffer); Azotobacter sp. [Latus 1995]
- 6.5 (enzyme assay); Sporotrichum pulverulentum [Buswell 1979]
- 6.6; Streptomyces rochei [Zaborina 1995]
- 7.5 (assay at); Pseudarthrobacter chlorophenolicus [Kwon 2014]
- 8.5 (for catechol); Arthrobacter sp. [Murakami 1999]

pH range:
- 6-7.2; Burkholderia cepacia [Daubaras 1996]
- 6.2-7.6; Streptomyces rochei [Zaborina 1995]

Temperature optimum:
- 25 °C (assay at); Pseudarthrobacter chlorophenolicus [Kwon 2014]
- 30 °C; Pseudomonas sp. [Dong 2008]
- 30 °C (enzyme assay); Sporotrichum pulverulentum [Buswell 1979]
- 37 °C; Burkholderia cepacia [Daubaras 1996]

Temperature range:
- 23-52 °C; Burkholderia cepacia [Daubaras 1996]

Thermal stability:
- 50 °C (activity not influenced after incubation for 10 min); Arthrobacter sp. [Murakami 1999]
- 55 °C (60% activity loss after 10 min); Arthrobacter sp. [Murakami 1999]

Storage:
- -80°C, no loss of activity after several weeks, at room temperature no considerable decrease after 1 day; Azotobacter sp. [Latus 1995]
- 4°C, loss of most of the activity after 1 week; Cutaneotrichosporon cutaneum [Sze 1984]
- 4°C, reasonably stable for several weeks in the presence of isopropanol; Streptomyces rochei [Zaborina 1995]
- 4°C, stable for 2 to 3 weeks in elution buffer, can not be stored at 4°C or frozen at -20°C; Burkholderia cepacia [Daubaras 1996]

Crystal structure:
- sitting drop vapor difffusion from a solution containing 2 M ammonium sulfate, 4% polyethylene glycol 400, 100 mM Hepes, pH 7.5, drops consist of 0.004 ml of 20 mg/ml protein solution and 0.006 ml reservoir solution equilibrated against 0.05 ml of reservoir solution, crystals diffract to 1.75 A; Pimelobacter simplex [Ferraroni 2005]
- structure at 2.1 A resolution. The catalytic Fe(III) is pentacoordinated by the conserved Tyr160, Tyr194, His218 and His220 residues, the citrate anion and one water molecule. Asp80, Thr81 and Val248 are responsible for the substrate specificity. The N-terminal domain is required for its soluble expression and enzyme catalysis; Pseudomonas putida [Huang 2018]
- unit-cell dimensions: a = 81.15, b = 86.79, c = 114.93; Pimelobacter simplex [Benvenuti 1999]

Cloning:
- cphA-1 from Arthrobacter chloropenolicus A6 is cloned into the vectro pCRT7/CT-TOPO, the construct is transformed into CL21(DE3)/pLysS cells.; Pseudarthrobacter chlorophenolicus A6 [Nordin 2005]
- cphA-2 from Arthrobacter chloropenolicus A6 is cloned into the vectro pCRT7/CT-TOPO, the construct is transformed into CL21(DE3)/pLysS cells.; Pseudarthrobacter chlorophenolicus A6 [Nordin 2005]
- expressed in Escherichia coli; Burkholderia cepacia, Arthrobacter sp. [Daubaras 1996, Murakami 1999]
- expressed in Escherichia coli BL21 cells; Pseudomonas sp. [Wei 2010]
- expressed in Escherichia coli BL21(DE3) cells; Pseudarthrobacter chlorophenolicus [Kwon 2014]
- expression in Escherichia coli; Rhodococcus opacus, Pimelobacter simplex [Kitagawa 2004, Ferraroni 2005]
- expression in Escherichia coli BL21; Pseudomonas sp. [Dong 2008]
- gene cphA-I, DNA and amino acid sequence determination and analysis, sequence comparisons, recombinant expression of His-tagged enzyme in Escherichia coli strain BL21(DE3); Pseudarthrobacter chlorophenolicus [Kwon 2014]

Purification:
- ammonium sulfate precipitation and Ni-NTA column chromatography; Pseudarthrobacter chlorophenolicus [Kwon 2014]
- Ni-NTA column chromatography; Pseudomonas sp. [Wei 2010]
- recombinant 1,2-HQD; Pimelobacter simplex [Ferraroni 2005]
- recombinant His-tagged enzyme by nickel affinity chromatography and gel filtration by 51.7-65.2fold from Escherichia coli strain BL21(DE3); Pseudarthrobacter chlorophenolicus [Kwon 2014]

Application:
- degradation (degradation of mixtures of phenolic compounds by Arthrobacter chlorophenolicus A6); Pseudarthrobacter chlorophenolicus [Unell 2008]
- degradation (the highly purified Ar 1,2-HQD can be used as a key enzyme in the biodegradation of aromatic hydrocarbon contaminants); Pseudarthrobacter chlorophenolicus [Kwon 2014]

Names used:
- cphA-1 encode hydroxyquinol 1,2-dioxygenases. The amino acid sequence of CphA-2 is 78.4% identical to that of CphA-1.; Pseudarthrobacter chlorophenolicus A6 [Nordin 2005]
- cphA-2 encodes hydroxyquinol 1,2-dioxygenases. The amino acid sequence of CphA-2 is 78.4% identical to that of CphA-1.; Pseudarthrobacter chlorophenolicus A6 [Nordin 2005]
- 1,2-HQD; Pimelobacter simplex, Pseudarthrobacter chlorophenolicus [Ferraroni 2005, Kwon 2014]
- Ar 1,2-HQD; Pseudarthrobacter chlorophenolicus [Kwon 2014]
- cphA-1; Pseudarthrobacter chlorophenolicus A6 [Nordin 2005]
- cphA-2; Pseudarthrobacter chlorophenolicus A6 [Nordin 2005]
- cphA-I; Pseudarthrobacter chlorophenolicus A6, Pseudarthrobacter chlorophenolicus [Nordin 2005, Kwon 2014]
- HQD; Pseudarthrobacter chlorophenolicus [Kwon 2014]
- hydroxyquinol 1,2-dioxygenase; Pseudarthrobacter chlorophenolicus, Pseudomonas sp. [Unell 2008, Dong 2008]
- NpcC; Rhodococcus opacus [Kitagawa 2004]
- PdcC; Pseudomonas sp. [Zhang 2012]
- PnpC; Pseudomonas putida [Huang 2018]
- PnpG; Pseudomonas sp. [Wei 2010]

References:
[Sparnins 1979] Sparnins, V.L.; Burbee, D.G.; Dagley, S. Catabolism of L-tyrosine in Trichosporon cutaneum (1979), J. Bacteriol., 138, 425-430.
[Daubaras 1996] Daubaras, D.L.; Saido, K.; Chakrabarty, A.M. Purification of hydroxyquinol 1,2-dioxygenase and maleylacetate reductase: the lower pathway of 2,4,5-trichlorophenoxyacetic acid metabolism by Burkholderia cepacia AC1100 (1996), Appl. Environ. Microbiol., 62, 4276-4279.
[Buswell 1982] Buswell, J.A.; Eriksson, K.E.; Gupta, J.K.; Hamp, S.G.; Nordh, I. Vanillic acid metabolism by selected soft-rot, brown-rot, and white-rot fungi (1982), Arch. Microbiol., 131, 366-374.
[Boominathan 1989] Boominathan, K.; Mahadevan, A. Dissimilation of aromatic substances by fungi (1989), Zentralbl. Mikrobiol., 144, 37-45.
[Sze 1984] Sze, I.S.Y.; Dagley, S. Properties of salicylate hydroxylase and hydroxyquinol 1,2-dioxygenase purified from Trichosporon cutaneum (1984), J. Bacteriol., 159, 353-359.
[Buswell 1979] Buswell, J.A.; Eriksson, K.E. Aromatic ring cleavage by the white-rot fungus Sporotrichum pulverulentum (1979), FEBS Lett., 104, 258-260.
[Zaborina 1995] Zaborina, O.; Latus, M.; Eberspaecher, J.; Golovleva, L.A.; Lingens, F. Purification and characterization of 6-chlorohydroxyquinol 1,2-dioxygenase from Streptomyces rochei 303: comparison with an analogous enzyme from Azotobacter sp. strain GP1 (1995), J. Bacteriol., 177, 229-234.
[Latus 1995] Latus, M.; Seitz, H.J.; Eberspaecher, J.; Lingens, F. Purification and characterization of hydroxyquinol 1,2-dioxygenase from Azotobacter sp. strain GP1 (1995), Appl. Environ. Microbiol., 61, 2453-2460.
[Zaborina 1999] Zaborina, O.; Seitz, H.J.; Sidorov, I.; Eberspaecher, J.; Alexeeva, E.; Golovleva, L.; Lingens, F. Inhibition analysis of hydroxyquinol-cleaving dioxygenases from the chlorophenol-degrading Azotobacter sp. GP1 and Streptomyces rochei 303 (1999), J. Basic Microbiol., 39, 61-73.
[Murakami 1999] Murakami, S.; Okuno, T.; Matsumura, E.; Takenaka, S.; Shinke, R.; Aoki, K. Cloning of a gene encoding hydroxyquinol 1,2-dioxygenase that catalyzes both intradiol and extradiol ring cleavage of catechol (1999), Biosci. Biotechnol. Biochem., 63, 859-865.
[Benvenuti 1999] Benvenuti, M.; Briganti, F.; Scozzafava, A.; Golovleva, L.; Travkin, V.M.; Mangani, S. Crystallization and preliminary crystallographic analysis of the hydroxyquinol 1,2-dioxygenase from Nocardioides simplex 3E: a novel dioxygenase involved in the biodegradation of polychlorinated aromatic compounds (1999), Acta Crystallogr. Sect. D, 55, 901-903.
[Kitagawa 2004] Kitagawa, W.; Kimura, N.; Kamagata, Y. A novel p-nitrophenol degradation gene cluster from a gram-positive bacterium, Rhodococcus opacus SAO101 (2004), J. Bacteriol., 186, 4894-4902.
[Ferraroni 2005] Ferraroni, M.; Seifert, J.; Travkin, V.M.; Thiel, M.; Kaschabek, S.; Scozzafava, A.; Golovleva, L.; Schlomann, M.; Briganti, F. Crystal structure of the hydroxyquinol 1,2-dioxygenase from Nocardioides simplex 3E, a key enzyme involved in polychlorinated aromatics biodegradation (2005), J. Biol. Chem., 280, 21144-21154.
[Nordin 2005] Nordin, K.; Unell, M.; Jansson, J.K. Novel 4-chlorophenol degradation gene cluster and degradation route via hydroxyquinol in Arthrobacter chlorophenolicus A6 (2005), Appl. Environ. Microbiol., 71, 6538-6544.
[Unell 2008] Unell, M.; Nordin, K.; Jernberg, C.; Stenström, J.; Jansson, J. Degradation of mixtures of phenolic compounds by Arthrobacter chlorophenolicus A6 (2008), Biodegradation, 19, 495-505.
[Dong 2008] Dong, X.; Hong, Q.; Li, L.; Li, S. Characterization of a p-nitrophenol degrading bacterium Pseudomonas sp. PDS-7 and cloning of degradation relevant genes (2008), Wei Sheng Wu Xue Bao, 48, 1486-1492.
[Wei 2010] Wei, M.; Zhang, J.J.; Liu, H.; Zhou, N.Y. para-Nitrophenol 4-monooxygenase and hydroxyquinol 1,2-dioxygenase catalyze sequential transformation of 4-nitrocatechol in Pseudomonas sp. strain WBC-3 (2010), Biodegradation, 21, 915-921.
[Zhang 2012] Zhang, S.; Sun, W.; Xu, L.; Zheng, X.; Chu, X.; Tian, J.; Wu, N.; Fan, Y. Identification of the para-nitrophenol catabolic pathway, and characterization of three enzymes involved in the hydroquinone pathway, in Pseudomonas sp. 1-7 (2012), BMC Microbiol., 12, 27.
[Kwon 2014] Kwon, D.; Suma, Y.; Tiwari, M.; Choi, J.; Kang, L.; Lee, J.; Kim, H. Decomposition of aromatic hydrocarbon intermediates by recombinant hydroxyquinol 1,2-dioxygenase from Arthrobacter chlorophenolicus A6 and its structure characterization (2014), Int. Biodeter. Biodegrad., 95, 67-75 .
[Huang 2018] Huang, Y.; Duan, Y.; Zhang, Y.; Fan, P.; Li, Z.; Liu, W.; Cui, Z. Crystal structure of hydroxyquinol 1,2-dioxygenase PnpC from Pseudomonas putida DLL-E4 and its role of N-terminal domain for catalysis (2018), Biochem. Biophys. Res. Commun., 507, 267-273 .
[Baek 2022] Baek, J.H.; Kim, K.H.; Lee, Y.; Jeong, S.E.; Jin, H.M.; Jia, B.; Jeon, C.O. Elucidating the biodegradation pathway and catabolic genes of benzophenone-3 in Rhodococcus sp. S2-17 (2022), Environ. Pollut., 299, 118890 .